Characterised fungal biosynthetic genes: arthripenoids (FunBGCs)

Organism: Nectria sp. (in: ascomycete fungi)

Genes, in cluster order
- ntnM (AYO60873.1): cytochrome P450 monooxygenase NtnM